Complement C1r subcomponent (gene C1R, UniProt P00736, HMDBP07480, locus 12p13); also called Complement C1r subcomponent heavy chain, Complement C1r subcomponent light chain, Complement component 1 subcomponent r

Organism: Homo sapiens
EC: 3.4.21.41
Location: Cytoplasmic
General function: Involved in calcium ion binding
Specific function: C1r B chain is a serine protease that combines with C1q and C1s to form C1, the first component of the classical pathway of the complement system
Domains: EGF_CA (PF07645), Trypsin (PF00089), Sushi (PF00084), CUB; (PF00431)

Associated metabolites:
Calcium; D-Mannose

Gene Ontology:
Function: ion binding; serine-type endopeptidase activity; endopeptidase activity; peptidase activity, acting on l-amino acid peptides; peptidase activity; cation binding; metal ion binding; binding; catalytic activity; hydrolase activity; calcium ion binding
Process: macromolecule metabolic process; metabolic process; proteolysis; protein metabolic process

References:
PMID 19159218, PMID 15489334, PMID 16541075, PMID 17974005, PMID 16335952, PMID 3021205, PMID 3030286, PMID 12914573, PMID 3036070, PMID 6303394, PMID 2820791, PMID 8635594, PMID 9477945, PMID 11823416, PMID 12429092, PMID 8162045